glycolaldehyde (Homo sapiens): relations recorded in Recon X
The pairs below are inferred automatically from reactions and complexes. Any citations are for those, not for the pair itself.

glycolaldehyde is produced from 3-hydroxypyruvate [PMID 3778681]; D-Xylulose 1-phosphate [PMID 2996495, 6284103, 6298387].
glycolaldehyde is used to produce D-Xylulose 1-phosphate [PMID 2996495, 6284103, 6298387]; glycolate [PMID 9038835, 11434452].
glycolaldehyde reacts with glycerone phosphate(2-) [PMID 2996495, 6284103, 6298387].